# HOXA1 (homeobox A1)

Organism: Homo sapiens
Source: TRRUST v2
Content: regulatory links found by sentence-based text mining and checked by hand

Activated targets (3):
- BCL2 (BCL2 apoptosis regulator): PMID 12482855, 15665309
- CCND1 (cyclin D1): PMID 15665309
- MYC (MYC proto-oncogene, bHLH transcription factor): PMID 15665309

Targets, direction not stated (4):
- EPAS1 (endothelial PAS domain protein 1): PMID 17213808
- IER3 (immediate early response 3): PMID 17213808
- LYL1 (LYL1 basic helix-loop-helix family member): PMID 19608273
- PCNA (proliferating cell nuclear antigen): PMID 17213808
